MNXR170545: reaction in the MetaNetX namespace

Reaction: 1,2-dioctanoyl-sn-glycero-3-phospho-(1D-myo-inositol-3,4,5-trisphosphate) + H(+) + ADP = 1,2-dioctanoyl-sn-glycero-3-phospho-(1D-myo-inositol-4,5-bisphosphate) + ATP
Mass and charge balanced.
Compounds:
- 1,2-dioctanoyl-sn-glycero-3-phospho-(1D-myo-inositol-3,4,5-trisphosphate) (MNXM146035; chebi:83416), C25H43O22P4, charge -7, SMILES CCCCCCCC(=O)OC[C@H](COP(=O)([O-])O[C@H]1[C@H](O)[C@@H](OP(=O)([O-])[O-])[C@H](OP(=O)([O-])[O-])[C@@H](OP(=O)([O-])[O-])[C@H]1O)OC(=O)CCCCCCC
- H(+) (MNXM1; mnx:PROTON), H, charge 1, SMILES [H+]
- ADP (MNXM40333; chebi:456216), C10H12N5O10P2, charge -3, SMILES NC1=NC=NC2=C1N=CN2[C@@H]1O[C@H](COP(=O)([O-])OP(=O)([O-])[O-])[C@@H](O)[C@H]1O
- 1,2-dioctanoyl-sn-glycero-3-phospho-(1D-myo-inositol-4,5-bisphosphate) (MNXM146758; chebi:83419), C25H44O19P3, charge -5, SMILES CCCCCCCC(=O)OC[C@H](COP(=O)([O-])O[C@@H]1[C@H](O)[C@H](O)[C@@H](OP(=O)([O-])[O-])[C@H](OP(=O)([O-])[O-])[C@H]1O)OC(=O)CCCCCCC
- ATP (MNXM3; chebi:30616), C10H12N5O13P3, charge -4, SMILES NC1=NC=NC2=C1N=CN2[C@@H]1O[C@H](COP(=O)([O-])OP(=O)([O-])OP(=O)([O-])[O-])[C@@H](O)[C@H]1O

The same reaction in each source database:
- Rhea 55632: 1,2-dioctanoyl-sn-glycero-3-phospho-(1D-myo-inositol-4,5-bisphosphate) + ATP = 1,2-dioctanoyl-sn-glycero-3-phospho-(1D-myo-inositol-3,4,5-trisphosphate) + ADP + H(+)
